CUP2 (SGD:S000003134)
GO-CAM causal activity model. Organism: Saccharomyces cerevisiae S288C.

Annotated activities:
- CUP2 has DNA-binding transcription factor activity, RNA polymerase II-specific [direct assay: PMID 3052856]
- CUP2 has RNA polymerase II cis-regulatory region sequence-specific DNA binding [direct assay: PMID 2653812]
- CUP2 has copper ion binding [direct assay: PMID 2068093]
- CUP2 acts in positive regulation of transcription by RNA polymerase II (part of stress response to copper ion) [mutant phenotype: PMID 29604179]
- CUP2 acts in regulation of transcription by RNA polymerase II [mutant phenotype: PMID 2674688]
- CUP2 acts in response to copper ion [mutant phenotype: PMID 3043194]
- CUP2 has zinc ion binding [automatically integrated combinatorial: PMID 30358795]
Other statements:
- CUP2 (located in nucleus) [direct assay: PMID 2651899]